Kinase: TNK2 (tyrosine kinase non receptor 2)
Organism: Homo sapiens
Source: PhosphoSitePlus kinase-substrate dataset
Notation: residue and position, then seven residues on each side, with modifiable residues in lower case

Substrates (9):
- AKT1 (AKT serine/threonine kinase 1): S473 RPHFPQFsysAsGtA in Pkinase_C (in vivo)
- AR (androgen receptor): Y365 AyQSRDyyNFPLALA in Androgen_recep (in vivo); Y269 QLRGDCMyAPLLGVP in Androgen_recep (in vivo); Y535 MDSYSGPyGDMRLET (in vivo)
- ATP5F1A (ATP synthase F1 subunit alpha): Y243 SDEkkkLyCIyVAIG in ATP-synt_ab (in vivo and in vitro); Y246 kkkLyCIyVAIGQKR in ATP-synt_ab (in vivo and in vitro)
- CDKN1B (cyclin dependent kinase inhibitor 1B): Y88 kGsLPEFyyRPPRPP (in vivo)
- H4C1 (H4 clustered histone 1): Y88 VtAMDVVyALkRQGR in CENP-T_C (in vivo and in vitro)
- KDM3A (lysine demethylase 3A): Y1114 ITPEDRKyGTTNLHL (in vivo)
- TNK2 (tyrosine kinase non receptor 2): Y860 KVsstHyyLLPERPs (in vitro); Y284 LPQNDDHyVMQEHRK in PK_Tyr_Ser-Thr (in vitro); Y859 KKVsstHyyLLPERP (in vitro)
- WAS (WASP actin nucleation promoting factor): Y291 AEtsKLIyDFIEDQG in PBD (in vitro)
- WWOX (WW domain containing oxidoreductase): Y287 LSPTKNDyWAMLAYN (in vivo)
